MNXR112034: R08489

Reaction: Deoxypumiloside = Pumiloside
Not balanced or not checked.

The same reaction in each source database:
- KEGG R08489: Pumiloside <=> Deoxypumiloside
- MetaCyc RXN-14031: pumiloside => deoxypumiloside
- ModelSEED rxn12133 (R08489): Pumiloside = Deoxypumiloside
